OptFlux repository model iAL1006: Tyrosine metabolism
Organism: an organism that the file does not name
2 reactions and 2 genes.

reaction | equation | compartment | EC | gene rule | PMID
tyrosinase | O2_O2 + L-tyrosine_C9H11NO3 → H2O_H2O + L-dopaquinone_C9H9NO4 | cytosol | 1.14.18.1 | Pc15g00990 | -
tyrosinase | O2_O2 + L-tyrosine_C9H11NO3 → H2O_H2O + L-dopaquinone_C9H9NO4 | extracellular | 1.14.18.1 | Pc22g18500 | -